Type: protein
Organism: Homo sapiens

Targets:
- [this protein] increases the expression of HES1 by transcriptional regulation (indirect). PMID 12386158
- [this protein] increases the expression of NOTCH (protein family) by transcriptional regulation (indirect). PMID 12370315
- [this protein] increases the expression of NOTCH1 by transcriptional regulation (indirect). PMID 12370315

Regulator: MAML2
Identifier: Q8IZL2
Protein name: Mastermind-like protein 2